CAMK1 (calcium/calmodulin dependent protein kinase I)
Homo sapiens, PhosphoSitePlus kinase-substrate dataset

Notation: residue and position, then seven residues on each side, with modifiable residues in lower case

Substrates (12):
- RPS19 (ribosomal protein S19): S59 WFytrAAsTARHLYL in Ribosomal_S19e (in vitro)
- CDKN1B (cyclin dependent kinase inhibitor 1B): T157 GIRkrPAtDDSSTQN (in vivo and in vitro); T198 PGLRRRQt_______ (in vivo and in vitro)
- CAMK2A (calcium/calmodulin dependent protein kinase II alpha): S332 DGVKkRKsssSVQLM (in vitro)
- HDAC9 (histone deacetylase 9): S220 FPLRkTAsEPNLKVR (in vivo); S451 RPLNRtQsAPLPQST (in vivo)
- HDAC5 (histone deacetylase 5): S498 RPLSRtQsSPLPQsP (in vivo); S259 FPLRkTAsEPNLKVR (in vivo)
- PPME1 (protein phosphatase methylesterase 1): S15 MHLGRLPsrPPLPGs (in vivo and in vitro)
- NUMB (NUMB endocytic adaptor protein): S276 EQLARQGsFrGFPAL in NumbF (in vivo and in vitro, rat kinase)
- EIF4G3 (eukaryotic translation initiation factor 4 gamma 3): S1156 NTFMRGGssKDLLDN (in vitro)
- LIPE (lipase E, hormone sensitive type): S855 EPMRRsVsEAALAQP (in vitro)
- GCM1 (GCM transcription factor 1): T174 RAMKKVNtAPssVSL (in vitro); S177 KKVNtAPssVSLSLK (in vitro); S47 YAKHIYSsEDKNAQR in GCM (in vivo and in vitro); S178 KVNtAPssVSLSLKG (in vitro); S269 LYEKRKLsSSRTYsS (in vitro)
- KRT18 (keratin 18): S53 IsVsrstsFrGGMGs (in vitro, rat kinase)
- MYL9 (myosin light chain 9): S20 KRPQRAtsNVFAMFD (in vivo); S20 KRPQRAtsNVFAMFD (in vitro, rat kinase)
